Relations of Homo sapiens CSGALNACT2 in KEGG, through Pathway Commons
Pathway Commons derived these pairs by rule from the database's reactions. Any PMIDs belong to those reactions, and may not test the pair.

CSGALNACT2 catalyses a step that follows the step catalysed by B3GLCT; B4GALT5; ENTPD3; EXTL3; GBGT1; GCNT3; GCNT4; GXYLT1; GYS2; LFNG; MGAT5B; OGT; PLOD3; PNPT1; POGLUT1; POMGNT1.
CSGALNACT2 catalyses a step that precedes the step catalysed by AK3; B3GLCT; ENTPD3; ENTPD5; EXTL3; GBGT1; GCNT3; GCNT4; GXYLT1; LFNG; MGAT5B; OGT; PLOD3; PNPT1; POGLUT1; POMGNT1.